Butyrate produced by gut commensal bacteria activates TGF-beta1 expression through the transcription factor SP1 in human intestinal epithelial cells.
Source: Biofactoid, through Pathway Commons. Organism: Homo sapiens.
The pairs below are inferred automatically from reactions and complexes. Any citations are for those, not for the pair itself.

Network:
SP1 controls expression of TGFB1.

Genes (2): SP1, TGFB1